# Budigalimab (USAN/INN)
KEGG drug D11643

[Properties]
* Formula: C6468H9974N1714O2036S44
* Exact mass: 145641.7330
* Mol weight: 145731.60
* Type: Peptide Monoclonal antibody
* Sequence: (Heavy chain) EIQLVQSGAE VKKPGSSVKV SCKASGYTFT HYGMNWVRQA PGQGLEWVGW VNTYTGEPTY ADDFKGRLTF TLDTSTSTAY MELSSLRSED TAVYYCTREG EGLGFGDWGQ GTTVTVSSAS TKGPSVFPLA PSSKSTSGGT AALGCLVKDY FPEPVTVSWN SGALTSGVHT FPAVLQSSGL YSLSSVVTVP SSSLGTQTYI CNVNHKPSNT KVDKKVEPKS CDKTHTCPPC PAPEAAGGPS VFLFPPKPKD TLMISRTPEV TCVVVDVSHE DPEVKFNWYV DGVEVHNAKT KPREEQYNST YRVVSVLTVL HQDWLNGKEY KCKVSNKALP APIEKTISKA KGQPREPQVY TLPPSREEMT KNQVSLTCLV KGFYPSDIAV EWESNGQPEN NYKTTPPVLD SDGSFFLYSK LTVDKSRWQQ GNVFSCSVMH EALHNHYTQK SLSLSPGK (Light chain) DVVMTQSPLS LPVTPGEPAS ISCRSSQSIV HSHGDTYLEW YLQKPGQSPQ LLIYKVSNRF SGVPDRFSGS GSGTDFTLKI SRVEAEDVGV YYCFQGSHIP VTFGQGTKLE IKRTVAAPSV FIFPPSDEQL KSGTASVVCL LNNFYPREAK VQWKVDNALQ SGNSQESVTE QDSKDSTYSL SSTLTLSKAD YEKHKVYACE VTHQGLSSPV TKSFNRGEC (Disulfide bridge: H22-H96, H145-H201, H221-L210, H227-H'227, H230-H'230, H262-H322, H368-H426, H'22-H'96, H'145-H'201, H'221-L'219, H'262-H'322, H'368-H'426, L23-L93, L139-L199, L'23-L'93, L'139-L'199)

[Efficacy]
* Antineoplastic, Immune checkpoint inhibitor, Anti-PD-1 antibody

[Targets]
* PDCD1 (PD1, CD279)

[Class]
* Antineoplastic
* DG02938  Immune checkpoint inhibitor

[Classification]
* Drug groups > Antineoplastic > DG02938  Immune checkpoint inhibitor
* Target-based classification of drugs > Cell surface molecules and ligands > Other cell surface molecules > Immune checkpoints > PDCD1 (PD1, CD279)

[Comment]
* Treatment of metastatic melanoma and non-small cell lung cancer

[Cross-references]
* CAS: 2098225-93-3
* PubChem: 405226510
